# ACTIVIN signalling
Organism: Mus musculus
Source: CellChatDB v2

Ligand -> receptor pairs (+ joins subunits):
1. Inhba -> Acvr1b+Acvr2a (secreted signaling; KEGG: mmu04350)
2. Inhba -> Acvr1b+Acvr2b (secreted signaling; KEGG: mmu04350)
3. Inhbb -> Acvr1b+Acvr2a (secreted signaling; KEGG: mmu04350)
4. Inhbb -> Acvr1b+Acvr2b (secreted signaling; KEGG: mmu04350)
5. Inhbb -> Acvr1c+Acvr2a (secreted signaling; KEGG: mmu04350)
6. Inhbb -> Acvr1c+Acvr2b (secreted signaling; KEGG: mmu04350)
7. Inhbc -> Acvr1b+Acvr2a (secreted signaling; KEGG: mmu04350)
8. Inhbc -> Acvr1b+Acvr2b (secreted signaling; KEGG: mmu04350)
9. Inhbc -> Acvr1c+Acvr2a (secreted signaling; KEGG: mmu04350)
10. Inhbc -> Acvr1c+Acvr2b (secreted signaling; KEGG: mmu04350)
11. Inhbe -> Acvr1b+Acvr2a (secreted signaling; KEGG: mmu04350)
12. Inhbe -> Acvr1b+Acvr2b (secreted signaling; KEGG: mmu04350)
13. Inhbe -> Acvr1c+Acvr2a (secreted signaling; KEGG: mmu04350)
14. Inhbe -> Acvr1c+Acvr2b (secreted signaling; KEGG: mmu04350)
15. Inhba+Inhbb -> Acvr1b+Acvr2a (secreted signaling; PMID 2457849, 22991378)
16. Inhba+Inhbb -> Acvr1b+Acvr2b (secreted signaling; PMID 2457849, 22991378)
17. Inhba+Inhbb -> Acvr1c+Acvr2a (secreted signaling; PMID 2457849, 22991378)
18. Inhba+Inhbb -> Acvr1c+Acvr2b (secreted signaling; PMID 2457849, 22991378)
19. Inha+Inhba -> Acvr2a (secreted signaling; PMID 15027884)
20. Inha+Inhbb -> Acvr2b (secreted signaling; PMID 15027884)

Soluble antagonists: Fst
Co-inhibitory receptors: Bambi
Ligand-side genes: Inha (Inhibin alpha chain); Inhba (Inhibin beta A chain); Inhbb (Inhibin beta B chain); Inhbc (Inhibin beta C chain); Inhbe (Inhibin beta E chain)
Receptor genes: Acvr1b (Activin receptor type-1B); Acvr1c (Activin receptor type-1C); Acvr2a (Activin receptor type-2A); Acvr2b (Activin receptor type-2B)